Relations of Homo sapiens ARHGAP4 in Comparative Toxicogenomics Database, through Pathway Commons

ARHGAP4 is affected by (+)-catechin [PMID 15465739]; 2,4,6-tribromophenol [PMID 31675489]; 3,3',5,5'-tetrabromobisphenol A [PMID 31675489]; Flavonoids analog [PMID 15465739]; acrylamide [PMID 32763439]; aflatoxin B1 [PMID 22100608, 30157460]; all-trans-retinoic acid [PMID 15498508]; amiodarone [PMID 19774075]; aristolochic acid A [PMID 33212167]; benzo[a]pyrene [PMID 27901495]; bisphenol A [PMID 31675489]; calcitriol [PMID 26485663]; cisplatin [PMID 27392435]; doxorubicin [PMID 29803840]; ivermectin [PMID 32959892]; nickel atom [PMID 25583101]; ozone [PMID 35430440]; perfluorohexanesulfonic acid [PMID 25812627]; perfluorononanoic acid [PMID 25812627]; perfluorooctane-1-sulfonic acid [PMID 25812627]; perfluorooctanoic acid [PMID 25812627]; polyphenol [PMID 15465739]; simvastatin [PMID 14630613]; sunitinib [PMID 31533062]; tamibarotene [PMID 15498508].
ARHGAP4 is affected by valproic acid [PMID 29154799].